Relations of Homo sapiens SORBS3 in PhosphoSitePlus, through Pathway Commons

SORBS3 has its phosphorylation controlled by MAPK1 [PMID 15184391, 17486060]; MAPK3 [PMID 15184391, 17486060].